# DTX3L (deltex E3 ubiquitin ligase 3L)

Organism: Homo sapiens
Source: UbiBrowser, known E3 ligase substrates

E3 family: RING

Substrates (3):
- H2BC11 (H2B clustered histone 11): PMID 26479788; PMID 26479788
- H4C1 (H4 clustered histone 1): PMID 19818714
- DTX3L (deltex E3 ubiquitin ligase 3L): PMID 12670957
